Enzyme: Cdk2
Species: Mus musculus
Database: iPTMnet
Note: the organism is that of the substrates

Substrates (phosphorylation sites) (4):
- Cebpb (CCAAT/enhancer binding protein beta): S64 (RLIMS-P); PMID 15314150, 20730378
- Npm1 (nucleophosmin 1): T232 (SIGNOR); PMID 11278991
- Sp1 (trans-acting transcription factor 1): S61 (SIGNOR); PMID 11598016
- Ubtf (upstream binding transcription factor, RNA polymerase I): S389 (SIGNOR); PMID 11698641
